aspergillic acid biosynthetic gene cluster from Aspergillus flavus NRRL3357 (MIBiG BGC0001516)

Organism: Aspergillus flavus NRRL3357 (NCBI taxon 332952)
Biosynthetic class: NRPS, Type I
Locus: NW_002477238.1, positions 30057-45034
Annotation: completeness unknown, quality questionable.

Compounds
aspergillic acid: C12H20N2O2, 224.1525 Da; SMILES CCC(C)C1=CN=C(C(=O)N1O)CC(C)C; bioactivity: siderophore

Genes, in cluster order
AFLA_023000 (XP_002373811.1; 338 aa, - strand): Ankyrin domain protein
AFLA_023010 (XP_002373812.1; 227 aa, + strand): GA4 desaturase family protein
AFLA_023020 (XP_002373813.1; 1021 aa, - strand): NRPS-like enzyme, putative. predicted role: biosynthetic; domain order AMP-binding - PCP - TD
AFLA_023030 (XP_002373814.1; 513 aa, + strand): cytochrome P450 oxidoreductase GliC-like, putative. predicted role: biosynthetic, additional; domains p450
AFLA_023040 (XP_002373815.1; 702 aa, + strand): C6 transcription factor, putative
AFLA_023050 (XP_002373816.1; 442 aa, + strand): MFS transporter, putative. predicted role: transport
AFLA_023060 (XP_002373817.1; 83 aa, - strand): hypothetical protein

References: PMID 29674152